microRNA: hsa-miR-6845-3p
Species: Mus musculus
Database: miRTarBase
Content: experimentally tested microRNA to target interactions; genes are those of the organism named

Weak evidence from HITS-CLIP聽, PMID 24038734 (1):
Mta3
